Organism: Homo sapiens

Complexes listed under this subunit:
1. [this subunit] x2 [PDB; PDB:7cyz, PDB:7dej, PDB:7dei]

Subunit: OSBPL3